disodium (R,R)-5-(2-((2-(3-chlorophenyl)-2-hydroxyethyl)-amino)propyl)-1,3-benzodioxole-2,3-dicarboxylate
Cavia porcellus, Comparative Toxicogenomics Database, MeSH C076126

Effects on cell and tissue processes:
- disodium (R,R)-5-(2-((2-(3-chlorophenyl)-2-hydroxyethyl)-amino)propyl)-1,3-benzodioxole-2,3-dicarboxylate results in increased lipid catabolic process, in Adipocytes, White (PMID 10344530)
